# presqualene diphosphate synthase
KEGG ortholog K21151
Symbol: SSL-1
EC: 2.5.1.103

Functional classification
  KEGG Orthology (KO) > Not Included in Pathway or Brite > Unclassified: metabolism > Enzymes with EC numbers
  Enzymes > 2. Transferases > 2.5  Transferring alkyl or aryl groups, other than methyl groups > 2.5.1  Transferring alkyl or aryl groups, other than methyl groups (only sub-subclass identified to date) > 2.5.1.103  presqualene diphosphate synthase

References
  Niehaus TD et al. Identification of unique mechanisms for triterpene biosynthesis in Botryococcus braunii. Proc Natl Acad Sci U S A 108:12260-5 (2011) doi:10.1073/pnas.1106222108
